# PPARG-SAFB complex

Organism: Homo sapiens
Source: CORUM
Cell line: COS-7 cells
Purification: two hybrid; fluorescent resonance energy transfer; gst pull down
Reference: PMID 16326836

Formation of the PPARG-SAFB complex is enhanced by ligand. SAFB expression is decreased during 3T3-L1 differentiation into adipocytes.

Subunits (2):
- PPARG (peroxisome proliferator activated receptor gamma): Peroxisome proliferator-activated receptor gamma
- SAFB (scaffold attachment factor B): Scaffold attachment factor B1

Synonyms: PPARG (long isoform)-SAFB1 complex
Functions: nucleus; cellular response to hormone stimulus; negative regulation of DNA-templated transcription
Drugs: Using luciferase reporter gene experiments in COS-1 cells, it was shown that rosiglitazone increases the activity of the PPARG-SAFB complex (PMID: 16326836). However, SAFB acts as inhibitor of PPARG transactivation activity.
